Telomere maintenance

Organism: Gallus gallus
Source: Reactome R-GGA-418124; GO: telomere maintenance (GO:0000723)

Part of: DNA replication and repair
Sub-pathways:
- Assembly of telomerase and telomere extension

Chicken and human telomeres share many features including the sequence of telomeric repeats [(TTAGGG)n], the structure and function of telomerase and its components, differential telomerase activity profiles among cell types, age-related and division-dependent telomere shortening, the complement of binding proteins associated with the telomere and the role of telomerase in immortalization and cellular transformation.
Three to five percent of the chicken genome is telomeric DNA including both terminal and interstitial telomeric repeats, which is ten times that found in the human genome (Delany et al. 2000; Nanda et al. 2002; O'Hare and Delany 2009). The quantity of telomeric DNA is striking because the chicken genome is one-third the size of human (1.25 pg versus 3 pg per haploid genome) and the sequencing and assembly of the chicken genome indicate an overall reduction of repetitive DNA (International Chicken Genome Sequencing Consortium 2004). There are three classes of telomeric arrays in chicken: interstitial arrays of ~2 to 10 Kb, terminal arrays ranging from 10-40 Kb, and a second class of terminal arrays called mega-telomeres (also known as ultra-long) ranging from 50 Kb to several Mb (Delany et al. 2000). The mega-telomeres show evidence of a high meiotic recombination rate and genotype-specific variation (Delany et al. 2003; Rodrigue et al. 2005; O'Hare and Delany 2009). Despite these extremes in size and abundance, shown in the photomicrograph below, chicken telomeres closely resemble their human counterparts in sequence and organization (Nanda and Schmid 1994; Nikitina and Woodcock 2004).
Telomerase genes characterized in chicken include telomerase RNA (cTERC also known as cTR) and telomerase reverse transcriptase (cTERT) (Delany and Daniels 2003; Delany and Daniels 2004). Chicken TERC maps to GGA 9q and displays conservation of sequence, regulatory elements and synteny among viral, avian and mammalian genomes (Delany and Daniels 2003; Fragnet et al. 2003). The template (CR1) region of TERC is conserved between human and chicken (Chen et al. 2000). In addition to its role as the template for addition of telomeric sequence, TERC may be required for proliferation in DT40 cells as Faure et al. (2008) were unable to generate TERC-null DT40 cells by gene targeting. The chicken DT40 cell line was derived from an ALV transformed B cell lymphoma (Baba et al.1985) and possesses a high rate of homologous recombination. Therefore, it is widely used for transfection of genes or knockdown of expression to explore vertebrate gene function (Buerstedde et al. 1991; Winding and Berchtold 2001; Arakawa and Buerstedde 2006; Bachl et al. 2007).
The sequence and structure of the catalytic subunit cTERT, which maps to GGA 2q, is highly conserved with regions and motifs in common with human, Xenopus, mouse, rat and hamster TERTs (Delany and Daniels 2004). Chicken TERT (1346 amino acids) shares 45% amino acid identity with human TERT (1132 amino acids) (Delany and Daniels 2004). Interesting differences include a substantially larger region of the protein termed the flexible linker which is located near the N-terminus and includes 298 amino acids in chicken and only 155 in human. Comparisons between human and chicken 5' regulatory motifs are reviewed further in Delany and Daniels (2004). Both full length cTERT mRNA and numerous shorter mRNAs generated by alternative splicing have been described although the function of these splice variants remains to be clarified (Chang and Delany 2006; Hrdlickova et al. 2006).
In both chicken and human, telomerase activity in vivo is robust early in development, declines thereafter in most somatic tissues, yet remains active in renewable tissues (Taylor and Delany 2000). Telomerase activity is also present in most transformed cells examined thus far in both human and chicken (Newbold 2002; Swanberg and Delany 2003; Swanberg and Delany 2005). Telomerase component transcript analysis (gene expression) was examined and cTERC down-regulation correlates with absence of telomerase activity in telomerase negative cells, suggesting that cTERC may be the rate-limiting component in some cell types (O'Hare and Delany 2005; Swanberg and Delany 2005). Telomere shortening occurs in somatic tissues in vivo and correlates with age (Taylor and Delany 2000; Delany et al. 2003). Division-dependent telomere shortening is observed in non-immortalized, non-transformed chicken cells in vitro (Swanberg and Delany 2003).
In human, proteins involved in the protection of telomeres include the shelterin complex composed of TRF1, TRF2 and POT1 all of which recognize (TTAGGG)n sequence repeats and TIN2, TPP1 and RAP1 which are thought to interconnect with TRF1, TRF2 and POT1 (de Lange 2005; Palm and de Lange 2008). Known telomere-related proteins found in chicken include: TRF1 (Cooley et al. 2009), TRF2 (Konrad et al. 1999), POT1 (Wei and Price 2004), the chicken homolog of RAP1 (Tan and Price 2003) and tankyrases 1 and 2 (De Rycker et al. 2003).
The figure shows mitotic metaphase chromosomes from a UCD 001 (Red Jungle Fowl) female (2n=78, ZW) illustrating the chicken telomeric DNA profile. UCD 001 is the sequenced chicken genome (International Chicken Genome Sequencing Consortium 2004). (A) DAPI-stained mitotic metaphase chromosomes (blue) with autosomes 1-4, 9, and ZW sex chromosomes indicated. (B) The same metaphase displaying a FITC-labeled telomeric probe showing the telomeric DNA locations, including interstitial arrays (e.g., GGA 1 arrays located within chromosome arms and near the centromere), the typical terminal arrays, and mega-telomeres on GGA 9 and W.
References, PMID: 12435851, 12719590, 10571037, 12589701, 15249582, 16170623, 14966288, 16166375, 18308646, 15592404, 1913816, 11060464, 18680434, 10721988, 19890728, 16806743, 14970723, 19321665, 14970722, 15922407, 17675859, 16352553, 14659874, 2998040, 15363846, 17623896, 11226459, 11142683, 12424522, 12817446, 8222759, 23598659

Steps:

Reaction 1: Packaging of telomere ends
The fully replicated chromosome end associates with the shelterin protein complex and forms a structure in which the 3' G rich single strand overhang at the chromosome end loops around (t loop), invades the double stranded portion of the telomeric TTAGGG repeat tract displacing a strand and forming what is termed a D-loop (Griffith et al. 1999). This organization protects chromosome ends from degradation due to activation of DNA repair processes such as nonhomologous end joining (Nikitina and Woodcock 2004; Palm and de Lange 2008). Loops associated with TRF1 protein have been visualized in purified chicken telomeric chromatin (Nikitina and Woodcock 2004).
The human shelterin complex (Liu et al. 2004; Palm and de Lange 2008) contains six proteins, TRF1, TRF2, POT1, RAP1 (TERF2IP, TRF2IP), TPP1 (ACD), and TIN2 (TINF2). Chicken proteins homologous to the first four of these have been identified: TRF1 (Okamoto et al. 2008), TRF2 (Konrad et al. 1999), POT1 (Wei and Price 2004; Churikov et al. 2006), and TRF2IP (Tan et al. 2003). A possible chicken ortholog of TPP1 has been identified, but to date no chicken counterpart of human TIN2 has been found.
Inputs: shelterin + Extended And Processed Telomere End
Outputs: shelterin:telomere with t-loop
Compartment: nucleoplasm
Where:
  shelterin = complex of ACD, POT1, TERF1, TERF2IP, TERF2
  Extended And Processed Telomere End = complex of ligated C-strand Okazaki fragment, polynucleotide
  shelterin:telomere with t-loop = complex of shelterin, Extended And Processed Telomere End
References, PMID: 16943437, 10571037, 10338214, 18680434, 15383534, 15249582, 14659874, 18587156, 14966288

Genes (sub-pathways included) (11): ACD, DKC1, PIF1, POT1, RCJMB04_28a17, TERC, TERF1, TERF2, TERF2IP, TERT, Unknown